Curated chemical-gene interactions, Comparative Toxicogenomics Database
Organism: Mus musculus

Interactions in context:
- HSD11B1 gene mutant form results in decreased abundance of the compound (PMID 25061560)
- POR gene mutant form results in increased abundance of the compound (PMID 25034404)

Effects on cell and tissue processes:
- [Methamphetamine results in decreased regulation of bile acid metabolic process] which results in decreased abundance of the compound, in Cecum (PMID 35688268)
- obeticholic acid inhibits the reaction [[Methamphetamine results in decreased regulation of bile acid metabolic process] which results in decreased abundance of the compound], in Cecum (PMID 35688268)
- [obeticholic acid results in decreased regulation of bile acid metabolic process] which results in increased abundance of the compound, in Cecum (PMID 35688268)

Compound: glycolithocholic acid (MeSH C027746)
